Participants:
- 3-O-{alpha-L-Rha-(1->3)-[beta-D-Gal-(1->2)]-beta-D-GlcA}-quillaic acid 4-dehydro-6-deoxy-beta-D-Glc ester [3-O-{α-L-Rha-(1→3)-[β-D-Gal-(1→2)]-β-D-GlcA}-quillaic acid 4-dehydro-6-deoxy-β-D-Glc ester(1−)]: CHEBI:234182; formula C54H81O24, charge -1; SMILES C[C@@H]1O[C@@H](O[C@H]2[C@H](O)[C@@H](C(=O)[O-])O[C@@H](O[C@H]3CC[C@]4(C)[C@H]5CC=C6[C@@H]7CC(C)(C)CC[C@]7(C(=O)O[C@@H]7O[C@H](C)C(=O)[C@H](O)[C@H]7O)[C@H](O)C[C@@]6(C)[C@]5(C)CC[C@H]4[C@]3(C)C=O)[C@@H]2O[C@@H]2O[C@H](CO)[C@H](O)[C@H](O)[C@H]2O)[C@H](O)[C@H](O)[C@H]1O
- NADPH [NADPH(4−)]: CHEBI:57783; formula C21H26N7O17P3, charge -4; SMILES NC(=O)C1=CN([C@@H]2O[C@H](COP(=O)([O-])OP(=O)([O-])OC[C@H]3O[C@@H](n4cnc5c(N)ncnc54)[C@H](OP(=O)([O-])[O-])[C@@H]3O)[C@@H](O)[C@H]2O)C=CC1
- H(+) [hydron]: CHEBI:15378; formula H, charge 1; SMILES [H+]
- 3-O-{alpha-L-Rha-(1->3)-[beta-D-Gal-(1->2)]-beta-D-GlcA}-quillaic acid beta-D-Fuc ester [3-O-{α-L-Rha-(1→3)-[β-D-Gal-(1→2)]-β-D-GlcA}-quillaic acid β-D-Fuc ester(1−)]: CHEBI:234181; formula C54H83O24, charge -1; SMILES C[C@@H]1O[C@@H](O[C@H]2[C@H](O)[C@@H](C(=O)[O-])O[C@@H](O[C@H]3CC[C@]4(C)[C@H]5CC=C6[C@@H]7CC(C)(C)CC[C@]7(C(=O)O[C@@H]7O[C@H](C)[C@H](O)[C@H](O)[C@H]7O)[C@H](O)C[C@@]6(C)[C@]5(C)CC[C@H]4[C@]3(C)C=O)[C@@H]2O[C@@H]2O[C@H](CO)[C@H](O)[C@H](O)[C@H]2O)[C@H](O)[C@H](O)[C@H]1O
- NADP(+) [NADP(3−)]: CHEBI:58349; formula C21H25N7O17P3, charge -3; SMILES NC(=O)c1ccc[n+]([C@@H]2O[C@H](COP(=O)([O-])OP(=O)([O-])OC[C@H]3O[C@@H](n4cnc5c(N)ncnc54)[C@H](OP(=O)([O-])[O-])[C@@H]3O)[C@@H](O)[C@H]2O)c1
Reaction SMILES (left to right): [H][C@]12CC=C3[C@]4([H])CC(C)(C)CC[C@]4(C(=O)O[C@@H]4O[C@H](C)C(=O)[C@H](O)[C@H]4O)[C@H](O)C[C@@]3(C)[C@]1(C)CC[C@]1([H])[C@]2(C)CC[C@H](O[C@@H]2O[C@H](C(=O)[O-])[C@@H](O)[C@H](O[C@@H]3O[C@@H](C)[C@H](O)[C@@H](O)[C@H]3O)[C@H]2O[C@@H]2O[C@H](CO)[C@H](O)[C@H](O)[C@H]2O)[C@@]1(C)C=O.NC(=O)C1=CN([C@@H]2O[C@H](COP(=O)([O-])OP(=O)([O-])OC[C@H]3O[C@@H](N4C=NC5=C4N=CN=C5N)[C@H](OP(=O)([O-])[O-])[C@@H]3O)[C@@H](O)[C@H]2O)C=CC1.[H+]>>[H][C@]12CC=C3[C@]4([H])CC(C)(C)CC[C@]4(C(=O)O[C@@H]4O[C@H](C)[C@H](O)[C@H](O)[C@H]4O)[C@H](O)C[C@@]3(C)[C@]1(C)CC[C@]1([H])[C@]2(C)CC[C@H](O[C@@H]2O[C@H](C(=O)[O-])[C@@H](O)[C@H](O[C@@H]3O[C@@H](C)[C@H](O)[C@@H](O)[C@H]3O)[C@H]2O[C@@H]2O[C@H](CO)[C@H](O)[C@H](O)[C@H]2O)[C@@]1(C)C=O.NC(=O)C1=CC=C[N+]([C@@H]2O[C@H](COP(=O)([O-])OP(=O)([O-])OC[C@H]3O[C@@H](N4C=NC5=C4N=CN=C5N)[C@H](OP(=O)([O-])[O-])[C@@H]3O)[C@@H](O)[C@H]2O)=C1
Status: approved, chemically balanced.

Literature: PMID:36952412

These participants make up RHEA:85103: 3-O-{alpha-L-Rha-(1->3)-[beta-D-Gal-(1->2)]-beta-D-GlcA}-quillaic acid 4-dehydro-6-deoxy-beta-D-Glc ester + NADPH + H(+) = 3-O-{alpha-L-Rha-(1->3)-[beta-D-Gal-(1->2)]-beta-D-GlcA}-quillaic acid beta-D-Fuc ester + NADP(+)
Gene Ontology function: GO:0004090 carbonyl reductase (NADPH) activity
Specific form of: a secondary alcohol + NADP(+) = a ketone + NADPH + H(+) (RHEA:19257)
